Pathway figure: Sensory Properties and Main Differential Metabolites Influencing the Taste Quality of Dry-Cured Beef during Processing
Paper: Sensory Properties and Main Differential Metabolites Influencing the Taste Quality of Dry-Cured Beef during Processing. Huihui Fu, et al. Foods. 2022 Feb;11(4):531. PMC8870990, F5

Caption: Dry-cured beef metabolic pathway analysis based on the significantly differentially expressed metabolites in water-soluble compounds in CG—control group versus FG—fermented group (A) and CG versus RG—ripened group (B). Degree of enrichment was analyzed using a rich factor, p-value, and the number of dry-cured beef metabolites were enriched in each pathway. The size of the bubble indicates the amount of significantly differential metabolites in water-soluble compounds which were enriched in this pathway, and the point with different gradation of color represents the scope of the p-value. The higher value of the rich factor represents the higher degree of enrichment, while the lower p-value represents the more significant degree of enrichment. The umami taste of dry-cured beef was produced during processing (C). The violin plot illustrates the metabolites found in the dry-cured beef meat. Metabolites in black font were not detected.
